References for The Viral Nuclear Egress Complex (V-NEC) Family (TC 9.A.82)
============================================================

Paßvogel, L., P. Trübe, F. Schuster, B.G. Klupp, and T.C. Mettenleiter. (2013). Mapping of sequences in Pseudorabies virus pUL34 that are required for formation and function of the nuclear egress complex. J. Virol. 87: 4475-4485.
Tillmanns, J., S. Häge, E.M. Borst, J. Wardin, J. Eickhoff, B. Klebl, S. Wagner, C. Wangen, F. Hahn, E. Socher, and M. Marschall. (2023). Assessment of Covalently Binding Warhead Compounds in the Validation of the Cytomegalovirus Nuclear Egress Complex as an Antiviral Target. Cells 12:.